Schematic view of glycerolipid biosynthesis pathways integrated with microarray data
Metabolic and Transcriptional Responses of Glycerolipid Pathways to a Perturbation of Glycerol 3-Phosphate Metabolism in Arabidopsis. Wenyun Shen, et al. J Biol Chem. 2010 Jul 23;285(30):22957-22965. PMC2906289, FIGURE 3

Schematic view of glycerolipid biosynthesis pathways integrated with microarray data. To visualize the relative transcript levels between gpsAFR transgenic plants and the wild-type control, gene-expression data were mapped to the pathway diagrams compiled from the AraCyc data base and Refs. and . Different lipid species are derived either from the ER pathway (sn-1/sn-2, C18:C18 or C16:C18) or from the chloroplast pathway (sn-1/sn-2, C18:C16). Dashed lines represent possible channeling between the ER and chloroplasts. Red diamonds represent induced genes, whereas green diamonds denote repressed genes based on the transcript level ratio. Ph-E, phosphorylethanolamine; Ph-C, phosphorylcholine; CDP-C, CDP-choline; oe, outer envelope; ie, inner envelope; FAS, fatty acid biosynthesis.

Candidate Homo sapiens genes, from OCR of the figure and alias matching: PC, FANCD2, LPA, SLC25A3, SFTPC, FAS
